UMP biosynthesis via de novo pathway in Trichoderma atroviride (Hypocrea atroviridis)

Class: Pyrimidine metabolism

Sub-pathway: UMP from orotate
Step 2 of 2: Orotidine 5'-phosphate decarboxylase, gene pyr4, UniProt Q12709, EC 4.1.1.23
  orotidine 5'-phosphate + H(+) = UMP + CO2 [RHEA:11596]
